Pathway figure: Transmembrane TNF and Its Receptors TNFR1 and TNFR2 in Mycobacterial Infections
Paper: Transmembrane TNF and Its Receptors TNFR1 and TNFR2 in Mycobacterial Infections. Andy Ruiz, et al. Int J Mol Sci. 2021 Jun;22(11):5461. PMC8196896, F2
Automatic matches of the figure's words to Homo sapiens gene names (unchecked): TNF, TRADD, TRAF2, RIPK1, FADD, RIPK3, SMURF2

Caption: TNFR1 and TNFR2 activation pathways. TNFR1 signalling is involved in cell death events and inflammatory processes by classical NF-kB, whereas TNRF2 triggers signalling that may activate classical or non-classical NF-kB pathway. Additionally, TNFR2 impacts mitochondrial dynamics. ABIN-1: Ubiquitin binding protein, DD: Death domain, FADD: Fas-associated death domain, IKK: IkappaB kinase, Jak: Janus kinase protein, NEMO: The NF-κB essential modulator (or IKKγ), RIPK1: Receptor interacting protein kinase 1, RIPK3: Receptor interacting protein kinase 3, ROS: Reactive oxygen species, STAT: Signal transducer and activator of transcription proteins, Toso: Human Fcμ receptor (hFCMR) or FAIM3, TRADD: TNFR1-associated death domain, TRAF2: TNFR-associated factor 2, +P: Phosphorylation, +U: Ubiquitination. Continuous lines green and blue: activation signalling. Dotted lines: inhibition signalling. A red cross: absence.
